# T-box(Ile) regulon

Organism: Staphylococcus capitis SK14
Source: RegPrecise 3
Regulator type: RNA regulatory element
Size: 1 genes in 1 operons
Method: comparative genomics reconstruction; positions are relative to the first gene's start codon

Regulated operons:
Operon ileS
  Element: TAAAAAGACAGACGC... at -213 (score 82.2)
  ileS (STACA0001_2189): Isoleucyl-tRNA synthetase (EC 6.1.1.5)

Biological process: Amino acid metabolism
Effector: Ile-tRNA
Regulator family: RF00230
Regulog: T-box(Ile) - Staphylococcaceae
